SLC25A18
Organism: Homo sapiens
Identifier: Q9H1K4
Protein name: Mitochondrial glutamate carrier 2

Regulation collected from pathway and interaction resources:
Signalling regulators without a cited paper, each activates SLC25A18: GUCA1A [Cui2007, Wang]
AR (Androgen receptor) regulates transcription of SLC25A18 [HTRIdb; PMID 20610535]

Intercellular roles and location: intracellular, receptor, transmembrane